Organism: Saccharomyces cerevisiae S288C
General function: small GTPase mediated signal transduction
Specific function: Stimulates the exchange of RHO1 GDP-bound form into GTP-bound form.

## Pathways
Stress-activated signalling pathways: cell wall stress test 1 (PW007861)

## Gene Ontology
Function: intracellular; activation of GTPase activity; small GTPase mediated signal transduction; Rho guanyl-nucleotide exchange factor activity; regulation of Rho protein signal transduction

Protein: RHO1 GDP-GTP exchange protein 1 (ROM1, YGR070W, UniProt P53046); also called Protein kinase C suppressor SKC1